# yjjQ-bglJ

Organism: Escherichia coli K-12 MG1655
Source: RegulonDB 14.5
Location: 4603477-4604837, forward strand
Promoter sequences: the transcription start is the capital letter

Genes in order:
1. yjjQ (b4365): DNA-binding transcriptional repressor YjjQ
2. bglJ (b4366): DNA-binding transcriptional regulator BglJ

Transcription units:
- yjjQ, bglJ, from promoter yjjQp (sigma70), start -158 from yjjQ, sequence gatattttaaatgtctccaggctatttcaccaggttatcatttgatgctaaccttctgacAcatgcagtggagttgttgtg; activated by LeuO; repressed by H-NS. Strong evidence, PMID 18055596.
